Organism: Escherichia coli O6:K15:H31 (strain 536 / UPEC)

Member: Thymidylate synthase, gene thyA (ECP_2840), UniProt Q0TE05, EC 2.1.1.45
  dUMP + (6R)-5,10-methylene-5,6,7,8-tetrahydrofolate = 7,8-dihydrofolate + dTMP [RHEA:12104]
  Location: Cytoplasm
  Evidence for the pathway: by sequence model

Pathway: dTTP biosynthesis (pyrimidine metabolism) in Escherichia coli O6:K15:H31 (strain 536 / UPEC).
